Polypeptide chain elongation in Leifsonia xyli subsp. xyli (strain CTCB07)

Class: Protein biosynthesis

Member: Elongation factor P, gene efp (Lxx11000), UniProt Q6AF92
  Location: Cytoplasm
  Function: Involved in peptide bond synthesis. Stimulates efficient translation and peptide-bond synthesis on native or reconstituted 70S ribosomes in vitro. Probably functions indirectly by altering the affinity of the ribosome for aminoacyl-tRNA, thus increasing their reactivity as acceptors for peptidyl transferase.
  Evidence for the pathway: by sequence model
